An enzyme

Reaction
* 4-nitrobenzoyl-CoA + malonyl-CoA + 4 (S)-methylmalonyl-CoA + 4 NADPH + 4 H+ = demethylluteothin + 5 CO2 + 6 CoA + 4 NADP+ + 3 H2O

Reactions in KEGG
* 4-Nitrobenzoyl-CoA + Malonyl-CoA + 4 (S)-Methylmalonyl-CoA + 4 NADPH + 4 H+ <=> Demethylluteothin + 5 CO2 + 6 CoA + 4 NADP+ + 3 H2O (R12467)

Substrates
* 4-nitrobenzoyl-CoA; malonyl-CoA; (S)-methylmalonyl-CoA; NADPH; H+

Products
* demethylluteothin; CO2; CoA; NADP+; H2O

Name of this enzyme: aureothin polyketide synthase system
EC 2.3.1.289
Class: Transferases > Acyltransferases > Transferring groups other than aminoacyl groups
Systematic name: malonyl-CoA/(S)-methylmalonyl-CoA:4-nitrobenzoyl-CoA (methyl)malonyltransferase (demethylluteothin-forming)
Also called: aurABC (gene names); aureothin polyketide synthase complex

Comment
* This polyketide synthase, characterized from the bacterium Streptomyces thioluteus, generates the backbone of the antibiotic aureothin. It is composed of 4 modules that total 18 domains and is encoded by three genes. The enzyme accepts the unusual starter unit 4-nitrobenzoyl-CoA and extends it by 4 molecules of (S)-methylmalonyl-CoA and a single molecule of malonyl-CoA. The first module (encoded by aurA) is used twice in an iterative fashion, so that the five Claisen condensation reactions are catalysed by only four modules. The iteration becomes possible by the transfer of the [acp]-bound polyketide intermediate back to the ketosynthase (KS) domain on the opposite polyketide synthase strand (polyketides are homodimeric).

Orthologs
* aureothin polyketide synthase system AurC (aurC, K23746)
* aureothin polyketide synthase system AurB (aurB, K23745)
* aureothin polyketide synthase system AurA (aurA, K23744)

History
* EC 2.3.1.289 created 2019

References
* He J and Hertweck C. Iteration as programmed event during polyketide assembly; molecular analysis of the aureothin biosynthesis gene cluster. Chem Biol 10:1225-32 (2003) PMID:14700630
* He J and Hertweck C. Functional analysis of the aureothin iterative type I polyketide synthase. Chembiochem 6:908-12 (2005) PMID:15812854
* Busch B et al. Interchenar retrotransfer of aureothin intermediates in an iterative polyketide synthase module. J Am Chem Soc 134:12382-5 (2012) PMID:22799266
